flubendazole
Homo sapiens, Comparative Toxicogenomics Database, MeSH C018945

Flubendazole results in decreased expression of protein:
- ARHGEF2, PTK2, RAC1, RHOA (PMID 30075109)

Flubendazole results in increased phosphorylation of protein:
- BCL2, BCL2L1, MCL1 (PMID 32652169)

Flubendazole results in increased activity of protein:
- MAPK8, RELA, TP53 (PMID 32652169)

Flubendazole results in increased cleavage of protein:
- CASP3 (PMID 32652169)

Flubendazole results in increased expression of protein:
- PMAIP1 (PMID 32652169)

Interactions in context:
- BAY 11-7085 affects the reaction [flubendazole results in increased cleavage of CASP3 protein] (PMID 32652169)
- benzoylcarbonyl-aspartyl-glutamyl-valyl-aspartyl-fluoromethyl ketone inhibits the reaction [flubendazole results in increased cleavage of CASP3 protein] (PMID 32652169)
- benzoylcarbonyl-valyl-aspartyl-valyl-alanyl-aspartyl-fluoromethyl ketone inhibits the reaction [flubendazole results in increased cleavage of CASP3 protein] (PMID 32652169)
- Cyclosporine inhibits the reaction [flubendazole results in increased cleavage of CASP3 protein] (PMID 32652169)
- pyrazolanthrone inhibits the reaction [flubendazole results in increased cleavage of CASP3 protein] (PMID 32652169)
- flubendazole inhibits the reaction [TGFB1 protein results in increased expression of CDH1 protein] (PMID 30075109)
- flubendazole inhibits the reaction [TGFB1 protein results in increased expression of CDH2 protein] (PMID 30075109)
- 4-methyl-N1-(3-phenylpropyl)benzene-1,2-diamine affects the reaction [flubendazole results in increased activity of RELA protein] (PMID 32652169)
- BAY 11-7085 affects the reaction [flubendazole results in increased activity of RELA protein] (PMID 32652169)

Effects on cell and tissue processes:
- 3-methyladenine inhibits the reaction [flubendazole results in increased autophagy], in Melanocytes, Cell Line, Tumor (PMID 32652169)
- 3-methyladenine inhibits the reaction [flubendazole results in increased autophagy], in Melanocytes, Tumor Cells, Cultured (PMID 32652169)
- flubendazole results in increased autophagy, in Melanocytes, Cell Line, Tumor (PMID 32652169)
- flubendazole results in increased autophagy, in Melanocytes, Tumor Cells, Cultured (PMID 32652169)
- flubendazole results in decreased cell growth, in Tongue, Keratinocytes, Cell Line, Transformed (PMID 30075109)
- flubendazole results in decreased cell growth, in Mouth, Cell Line, Tumor (PMID 30075109)
- flubendazole results in decreased cell migration, in Mouth, Cell Line, Tumor (PMID 30075109)
- flubendazole results in decreased cellular metabolic process, in Melanocytes, Cell Line, Tumor (PMID 32652169)
- flubendazole results in decreased cellular metabolic process, in Melanocytes, Tumor Cells, Cultured (PMID 32652169)
- [flubendazole results in increased negative regulation of mitotic cell cycle] which results in decreased G0 to G1 transition, in Melanocytes, Cell Line, Tumor (PMID 32652169)
- [flubendazole results in increased negative regulation of mitotic cell cycle] which results in decreased G0 to G1 transition, in Melanocytes, Tumor Cells, Cultured (PMID 32652169)
- [flubendazole results in increased negative regulation of mitotic cell cycle] which results in increased G2/M transition of mitotic cell cycle, in Melanocytes, Cell Line, Tumor (PMID 32652169)
- [flubendazole results in increased negative regulation of mitotic cell cycle] which results in increased G2/M transition of mitotic cell cycle, in Melanocytes, Tumor Cells, Cultured (PMID 32652169)
- flubendazole results in increased negative regulation of mitotic cell cycle, in Melanocytes, Cell Line, Tumor (PMID 32652169)
- flubendazole results in increased negative regulation of mitotic cell cycle, in Melanocytes, Tumor Cells, Cultured (PMID 32652169)
- flubendazole affects regulation of mitochondrial membrane potential, in Melanocytes, Cell Line, Tumor (PMID 32652169)
- flubendazole affects regulation of mitochondrial membrane potential, in Melanocytes, Tumor Cells, Cultured (PMID 32652169)
